Caption: Overview of the glutamate/GABA/glutamine cycle. The GABA–glutamine–glutamate shuttles replenish the neurotransmitters, L-glutamate and GABA using glutamine generated in astrocytes. After release from glutamatergic neurons into the synaptic clefts, glutamate not bound to post-synaptic receptors is carried with Na+ and H+ into astrocytes by the glutamate–aspartate transporters SLC1A3 (solute carrier 1A3, EAAT1) and SLC1A2 (EAAT2), step ①. Similarly, unbound GABA released from GABAtergic neurons is carried into astrocytes with sodium and chloride by the GABA transporter SLC6A11 (GAT3), step ②, where it is converted to glutamate. Glutamine synthetase (GS) then catalyzes the formation of glutamine from glutamate and ammonia in an ATP-dependent reaction. Glutamine is exported with sodium into the extracellular space by Na+-amino acid cotransporters, SLC38A1 (SNAT1) and SLC38A2 (SNAT2), and Na+-amino acid cotransporters-H+ antiporters, SLC38A3 (SNAT3) and SLC38A5 (SNAT5), step ③, and then imported into neurons by one or more SNAT transporters: SNAT1, 2 and SNAT7 [SLC38A7]), step ④. In glutamatergic neurons glutamine is hydrolysed by PAG (phosphate-activated glutaminase). In GABAtergic neurons. glutamine is dehydrogenated by GDH (glutamate dehydrogenase), producing GABA. The neurotransmitters are then packaged into vesicles, transported to the synapses, and released with neuronal stimulation. Most neurotransmitters not bound to post-synaptic receptors are recycled via astrocytes as described above. A fraction is transferred back into neurons: glutamate by SLC1A3 ⑤ and GABA by SLC6A1 (GAT1) ⑥. Mitochondrial glutamate/H+ symporter SLCA22 probably makes a significant contribution to the cycle [18]. Abbreviations: Solute carrier family members (SLC): SLC1A3 aliases excitatory amino acid transporter 1 (EAAT1), glutamate-aspartate transporter (GLAST), SLC1A2, aliases EAAT2, glutamate transporter 1 (GLT1), SLC6A1 (alias GABA transporter 1 (GAT1), SLC6A11, alias GABA transporter 3 (GAT3); Na+-amino acid cotransporters: SLC38A1 (SNAT1) and SLC38A2 (SNAT2); Na+-amino acid cotransporters-H+ antiporters, SLC38A3 (SNAT3), SLC38A5 (SNAT5), and SLC38A7 (SNAT7). Red lines depict the major pathways, grey lines additional routes. Solid lines indicate direct enzyme conversions; dotted lines depict production from TCA cycle intermediates
Paper: Are Hippocampal Hypoperfusion and ATP Depletion Prime Movers in the Genesis of Alzheimer’s Disease? A Review of Recent Pertinent Observations from Molecular Biology. Valerie Walker, et al. Int J Mol Sci. 2025 Aug;26(15). PMC12347683, F3
Pathway figure: Glutamate/GABA/glutamine cycle
